Kinetic measurements of one enzymatic reaction
Bacillus subtilis: Acting on ester bonds (EC 3.1), nrnA (O34600). Source: Role of RecJ-like protein with 5'-3' exonuclease activity in oligo(deoxy)nucleotide degradation (PMID 21087930).
  - forward direction; cofactor Mn2+; rate law Michaelis-Menten; recombinant; pH 7.5, 37 °C; Km(Single-stranded DNA) 0.00028 ± 2.9e-05 M, concentration(unknown compound) 2.5e-10 M, kcat 490 ± 39 s^-1, kcat/Km(Single-stranded DNA) 1.8e+06 M^-1 s^-1, concentration(Mn2+) 0.005 M, concentration(Single-stranded DNA) 2e-05 to 0.0009 M
Mycoplasma pneumoniae: Acting on ester bonds (EC 3.1), nrnA (P75144). Source: Role of RecJ-like protein with 5'-3' exonuclease activity in oligo(deoxy)nucleotide degradation (PMID 21087930).
  - forward direction; cofactor Mg2+; rate law Michaelis-Menten; recombinant; pH 7.5, 37 °C; concentration(unknown compound) 5e-09 to 2.5e-08 M, concentration(Mg2+) 0.005 M, Km(Single-stranded DNA) 7.5e-07 ± 1.2e-07 M, concentration(Single-stranded DNA) 1e-07 to 1e-05 M, kcat 0.45 ± 0.12 s^-1, kcat/Km(Single-stranded DNA) 6e+05 M^-1 s^-1
  - forward direction; cofactor Mn2+; rate law Michaelis-Menten; recombinant; pH 7.5, 37 °C; concentration(Single-stranded DNA) 0.0001 to 0.01 M, kcat 0.012 ± 0.0033 s^-1, Km(Single-stranded DNA) 1.5e-06 ± 3.3e-07 M, concentration(Mn2+) 0.005 M, concentration(unknown compound) 5e-06 to 2.5e-05 M, kcat/Km(Single-stranded DNA) 8000 M^-1 s^-1
  - forward direction; cofactor Mn2+; rate law Michaelis-Menten; recombinant; pH 7.5, 37 °C; kcat/Km(Single-stranded DNA) 800 M^-1 s^-1, concentration(unknown compound) 5e-09 to 2.5e-08 M, concentration(Mn2+) 0.005 M, concentration(Single-stranded DNA) 1e-07 to 1e-05 M, Km(Single-stranded DNA) 3.5e-06 ± 4.1e-07 M, kcat 0.0028 ± 0.00041 s^-1
Thermus thermophilus: Acting on ester bonds (EC 3.1), recJ (Q5SJ47). Source: Role of RecJ-like protein with 5'-3' exonuclease activity in oligo(deoxy)nucleotide degradation (PMID 21087930).
  - forward direction; cofactor Mn2+; rate law Michaelis-Menten; recombinant; pH 7.5, 37 °C; kcat/Km(Single-stranded DNA) 1.2e+05 M^-1 s^-1, kcat 0.02 ± 0.0041 s^-1, concentration(unknown compound) 2.5e-09 M, concentration(Mn2+) 0.005 M, concentration(Single-stranded DNA) 1e-08 to 5e-07 M, Km(Single-stranded DNA) 1.7e-07 ± 3.3e-08 M
  - forward direction; cofactor Mn2+; rate law Michaelis-Menten; recombinant; pH 7.5, 37 °C; kcat 0.012 ± 0.0024 s^-1, kcat/Km(Single-stranded DNA) 1.4e+05 M^-1 s^-1, concentration(Single-stranded DNA) 1e-08 to 5e-07 M, Km(Single-stranded DNA) 8.4e-08 ± 2.1e-08 M, concentration(unknown compound) 2.5e-09 M, concentration(Mn2+) 0.005 M
  - forward direction; cofactor Mn2+; rate law Michaelis-Menten; recombinant; pH 7.5, 37 °C; concentration(unknown compound) 2.5e-09 M, concentration(Single-stranded DNA) 1e-08 to 5e-07 M, Km(Single-stranded DNA) 3.7e-08 ± 5.4e-09 M, concentration(Mn2+) 0.005 M, kcat 0.0047 ± 0.00025 s^-1, kcat/Km(Single-stranded DNA) 1.3e+05 M^-1 s^-1
  - forward direction; cofactor Mn2+; rate law Michaelis-Menten; recombinant; pH 7.5, 37 °C; concentration(unknown compound) 2.5e-08 M, concentration(Single-stranded DNA) 1e-06 to 0.0001 M, Km(Single-stranded DNA) 3.3e-05 ± 9.4e-06 M, concentration(Mn2+) 0.005 M, kcat/Km(Single-stranded DNA) 33 M^-1 s^-1, kcat 0.0011 ± 0.00018 s^-1
  - forward direction; cofactor Mn2+; rate law Michaelis-Menten; recombinant; pH 7.5, 37 °C; Km(Single-stranded DNA) 4.2e-05 ± 1e-05 M, concentration(Mn2+) 0.005 M, kcat/Km(Single-stranded DNA) 500 M^-1 s^-1, kcat 0.021 ± 0.0086 s^-1, concentration(unknown compound) 2.5e-08 M, concentration(Single-stranded DNA) 1e-06 to 0.0001 M
  - forward direction; cofactor Mn2+; rate law Michaelis-Menten; recombinant; pH 7.5, 37 °C; kcat/Km(Single-stranded DNA) 310 M^-1 s^-1, Km(Single-stranded DNA) 2.3e-05 ± 5.7e-06 M, concentration(Single-stranded DNA) 1e-06 to 0.0001 M, concentration(unknown compound) 2.5e-08 M, concentration(Mn2+) 0.005 M, kcat 0.0071 ± 0.0014 s^-1
  - forward direction; cofactor Mn2+; rate law Michaelis-Menten; recombinant; pH 7.5, 37 °C; concentration(unknown compound) 2.5e-08 M, kcat 0.0073 ± 0.00071 s^-1, Km(Single-stranded DNA) 2e-05 ± 2.8e-06 M, kcat/Km(Single-stranded DNA) 370 M^-1 s^-1, concentration(Mn2+) 0.005 M, concentration(Single-stranded DNA) 1e-06 to 0.0001 M
Thermus thermophilus: Acting on ester bonds (EC 3.1), nrnA (Q5SM25). Source: Role of RecJ-like protein with 5'-3' exonuclease activity in oligo(deoxy)nucleotide degradation (PMID 21087930).
  - forward direction; cofactor Mn2+; rate law Michaelis-Menten; recombinant; pH 7.5, 37 °C; concentration(Single-stranded DNA) 1e-05 to 0.0015 M, Km(Single-stranded DNA) 6.5e-05 ± 8.7e-06 M, kcat/Km(Single-stranded DNA) 3.1e+06 M^-1 s^-1, concentration(unknown compound) 2.5e-10 to 2.5e-07 M, kcat 200 ± 33 s^-1, concentration(Mn2+) 0.005 M
  - forward direction; cofactor Mn2+; rate law Michaelis-Menten; recombinant; pH 7.5, 37 °C; kcat 6.3 ± 1.2 s^-1, concentration(Single-stranded DNA) 1e-05 to 0.0015 M, kcat/Km(Single-stranded DNA) 5.3e+04 M^-1 s^-1, concentration(unknown compound) 2.5e-10 to 2.5e-07 M, concentration(Mn2+) 0.005 M, Km(Single-stranded DNA) 0.00012 ± 1.7e-05 M
  - forward direction; cofactor Mn2+; rate law Michaelis-Menten; recombinant; pH 7.5, 37 °C; concentration(Single-stranded DNA) 1e-05 to 0.0015 M, Km(Single-stranded DNA) 6.8e-05 ± 1.1e-05 M, concentration(Mn2+) 0.005 M, kcat 0.025 ± 0.0041 s^-1, concentration(unknown compound) 2.5e-10 to 2.5e-07 M, kcat/Km(Single-stranded DNA) 370 M^-1 s^-1
  - forward direction; cofactor Mn2+; rate law Michaelis-Menten; recombinant; pH 7.5, 37 °C; Km(Single-stranded DNA) 7.8e-05 ± 1.7e-05 M, concentration(Single-stranded DNA) 1e-05 to 0.0015 M, concentration(Mn2+) 0.005 M, concentration(unknown compound) 2.5e-10 to 2.5e-07 M, kcat/Km(Single-stranded DNA) 60 M^-1 s^-1, kcat 0.0047 ± 0.0011 s^-1
  - forward direction; cofactor Mn2+

Reaction: H2O + Single-stranded DNA <-> dAMP + Single-stranded DNA (SABIO-RK)